Candidate Homo sapiens genes, from OCR of the figure and alias matching: RELB, LTBR, BTLA

Caption: LTαβ specifically regulates the proliferation of CD8α- DC subsets in the spleen through a LTβR-NIK-RelB-dependent pathway during homeostasis. LIGHT expression in activated T cells can also increase DC proliferation through LTβR. Signaling through HVEM-BTLA provides inhibitory signaling that limits LTαβ-dependent proliferation of the CD8α- DC subsets. HVEM-BTLA expression in DCs and in stromal cells contributes to limiting DC proliferation ().
Paper: Targeting lymphocyte activation through the lymphotoxin and LIGHT pathways. Carl F. Ware. Immunol Rev. ;223:186-201. PMC2613484, F7
Pathway figure: Targeting lymphocyte activation through the lymphotoxin and LIGHT pathways
